Environmental Pollutants
Pelophylax lessonae, Comparative Toxicogenomics Database, MeSH D004785

Environmental Pollutants affects the expression of protein:
- G6PD, PON1 (PMID 16998633)
